Pathway: L-histidine biosynthesis
Organism: Enterobacter sp. (strain 638)

Class: Amino-acid biosynthesis

Sub-pathway: L-histidine from 5-phospho-alpha-D-ribose 1-diphosphate
Step 1 of 9: ATP phosphoribosyltransferase, gene hisG (Ent638_2631), UniProt A4WC68, EC 2.4.2.17
  1-(5-phospho-beta-D-ribosyl)-ATP + diphosphate = 5-phospho-alpha-D-ribose 1-diphosphate + ATP [RHEA:18473]
  Cofactors: Mg(2+)
  Regulation: Feedback inhibited by histidine.
  Location: Cytoplasm
  Evidence for the pathway: by sequence model
Step 4 of 9: 1-(5-phosphoribosyl)-5-[(5-phosphoribosylamino)methylideneamino] imidazole-4-carboxamide isomerase, gene hisA (Ent638_2636), UniProt A4WC73, EC 5.3.1.16
  1-(5-phospho-beta-D-ribosyl)-5-[(5-phospho-beta-D-ribosylamino)methylideneamino]imidazole-4-carboxamide = 5-[(5-phospho-1-deoxy-D-ribulos-1-ylimino)methylamino]-1-(5-phospho-beta-D-ribosyl)imidazole-4-carboxamide [RHEA:15469]
  Location: Cytoplasm
  Evidence for the pathway: by sequence model
Step 5 of 9: Imidazole glycerol phosphate synthase subunit HisF, gene hisF (Ent638_2637), UniProt A4WC74, EC 4.3.2.10
  5-[(5-phospho-1-deoxy-D-ribulos-1-ylimino)methylamino]-1-(5-phospho-beta-D-ribosyl)imidazole-4-carboxamide + L-glutamine = D-erythro-1-(imidazol-4-yl)glycerol 3-phosphate + 5-amino-1-(5-phospho-beta-D-ribosyl)imidazole-4-carboxamide + L-glutamate + H(+) [RHEA:24793]
  Location: Cytoplasm
  Function: IGPS catalyzes the conversion of PRFAR and glutamine to IGP, AICAR and glutamate. The HisF subunit catalyzes the cyclization activity that produces IGP and AICAR from PRFAR using the ammonia provided by the HisH subunit.
  Evidence for the pathway: by sequence model
Step 7 of 9: Histidinol-phosphate aminotransferase, gene hisC (Ent638_2633), UniProt A4WC70, EC 2.6.1.9
  L-histidinol phosphate + 2-oxoglutarate = 3-(imidazol-4-yl)-2-oxopropyl phosphate + L-glutamate [RHEA:23744]
  Cofactors: pyridoxal 5'-phosphate
  Evidence for the pathway: by sequence model
